Pathway: S-adenosyl-L-methionine biosynthesis
Organism: Escherichia coli O6:H1 (strain CFT073 / ATCC 700928 / UPEC)

Class: Amino-acid biosynthesis

Sub-pathway: S-adenosyl-L-methionine from L-methionine
Step 1 of 1: S-adenosylmethionine synthase, gene metK (c3528), UniProt P0A818, EC 2.5.1.6
  L-methionine + ATP + H2O = S-adenosyl-L-methionine + phosphate + diphosphate [RHEA:21080]
  Cofactors: Mg(2+), K(+)
  Location: Cytoplasm
  Function: Catalyzes the formation of S-adenosylmethionine (AdoMet) from methionine and ATP. The overall synthetic reaction is composed of two sequential steps, AdoMet formation and the subsequent tripolyphosphate hydrolysis which occurs prior to release of AdoMet from the enzyme.
  Evidence for the pathway: by sequence model
